Text mining of the figure suggests these Homo sapiens genes: BMP4, BMP2, BMPR2, ID3, ID1, ID2, HEY, MAML1

Caption: Model of BMP–Notch interaction in intestinal homeostasis and CRC disease subtypes. In intestinal homeostasis, the BMP and Notch pathways are partially segregated. In the stem/progenitor zone at the base of the crypt, Notch signalling regulates intestinal stem cells and promotes progenitor cell division. Specific co‐localization of BMP and Notch signalling in cells emerging from the transit‐amplifying zone inhibits cell proliferation and promotes differentiation. In canonical tumours, loss of canonical BMP pathway constituents downregulates BMP signalling, promoting cell proliferation. In mesenchymal tumours, impaired pathway segregation, loss of SMAD1 and retention of SMAD5 enhance BMP–Notch interaction. In this model, BMP and Notch pathways act synergistically via a γ‐secretase‐independent mechanism to promote an EMT phenotype, which we postulate is promoted by the mesenchymal tumour microenvironment.
Paper: Bone morphogenetic protein and Notch signalling crosstalk in poor‐prognosis, mesenchymal‐subtype colorectal cancer. Shazia Irshad, et al. J Pathol. 2017 Jun;242(2):178-192. PMC5488238, Figure 6
Pathway figure: BMP–Notch interaction in intestinal homeostasis and CRC disease subtypes
